UBASH3B mediated oncogenic signaling and downstream effects
Investigating the role of UBASH3B in cancer: structural relevance, physiological functions, and therapeutic possibilities. Sophie Werner, et al. J Exp Clin Cancer Res. 2025;44(NA). PMC12398026, F4

UBASH3B mediated oncogenic signaling and downstream effects. UBASH3B negatively regulates receptor tyrosine kinase (RTK) signaling pathways by inhibiting CBL activity, a key E3 ubiquitin ligase. This inhibition prevents the ubiquitination and degradation of receptor-associated signaling proteins, thereby modulating downstream signaling events. Activation of RTKs leads to the phosphorylation of JAK3 and STAT, which triggers STAT-mediated transcriptional activation. PI3K activation results in the phosphorylation of AKT, promoting downstream targets such as MMP2 and mTOR, which are involved in cell migration, invasion, and cell cycle progression. Activation of RAS promotes the RAF-MEK-MAPK cascade, leading to cyclin D1 (CCND1) activation and JNK signaling. JNK drives the epithelial-to-mesenchymal transition (EMT) through the downregulation of E-cadherin and the upregulation of mesenchymal markers, such as vimentin and SNAI2. UBASH3B forms a complex with Aurora B and MKlP2, promoting anaphase progression. Additionally, Aurora B can regulate the RAF-MEK-MAPK pathway by activating Ras. Together, these signaling pathways collectively contribute to cell migration, invasion, EMT, and cell JAK3cycle progression, processes central to cancer progression and metastasis. Figure created with BioRender.com

Automatic matches of the figure's words to Homo sapiens gene names (unchecked): UBASH3B, CBL, EGF, EGFR, MMP2, MTOR, CCND1, SNAI2
